MNXR186974: phycoerythrocyanin alpha-cysteine-84 phycoviolobilin lyase/isomerase

Reaction: (2R,3E)-phycocyanobilin = alpha-Phycoerythrocyanins
Not balanced or not checked.
EC numbers: 4.4.1.31 (phycoerythrocyanin alpha-cysteine-84 phycoviolobilin lyase/isomerase)

The same reaction in each source database:
- ModelSEED rxn46619: alpha-Phycoerythrocyanins = (2R,3E)-phycocyanobilin
